Pathway: LPS lipid A biosynthesis
Organism: Campylobacter jejuni (strain RM1221)

Class: Bacterial outer membrane biogenesis

Member: Bifunctional protein GlmU, gene glmU (CJE0908), UniProt Q5HUX5, EC 2.7.7.23, 2.3.1.157
  alpha-D-glucosamine 1-phosphate + acetyl-CoA = N-acetyl-alpha-D-glucosamine 1-phosphate + CoA + H(+) [RHEA:13725]
  N-acetyl-alpha-D-glucosamine 1-phosphate + UTP + H(+) = UDP-N-acetyl-alpha-D-glucosamine + diphosphate [RHEA:13509]
  Cofactors: Mg(2+)
  Location: Cytoplasm
  Function: Catalyzes the last two sequential reactions in the de novo biosynthetic pathway for UDP-N-acetylglucosamine (UDP-GlcNAc). The C-terminal domain catalyzes the transfer of acetyl group from acetyl coenzyme A to glucosamine-1-phosphate (GlcN-1-P) to produce N-acetylglucosamine-1-phosphate (GlcNAc-1-P), which is converted into UDP-GlcNAc by the transfer of uridine 5-monophosphate (from uridine 5-triphosphate), a reaction catalyzed by the N-terminal domain.
  Evidence for the pathway: by sequence model
Member: Lipid-A-disaccharide synthase, gene lpxB (CJE0336), UniProt Q5HWH9, EC 2.4.1.182
  a lipid X + a UDP-2-N,3-O-bis[(3R)-3-hydroxyacyl]-alpha-D-glucosamine = a lipid A disaccharide + UDP + H(+) [RHEA:67828]
  Function: Condensation of UDP-2,3-diacylglucosamine and 2,3-diacylglucosamine-1-phosphate to form lipid A disaccharide, a precursor of lipid A, a phosphorylated glycolipid that anchors the lipopolysaccharide to the outer membrane of the cell.
  Evidence for the pathway: by sequence model
Member: UDP-3-O-acylglucosamine N-acyltransferase, gene lpxD (CJE0679), UniProt Q5HVJ4, EC 2.3.1.191
  a UDP-3-O-[(3R)-3-hydroxyacyl]-alpha-D-glucosamine + a (3R)-hydroxyacyl-[ACP] = a UDP-2-N,3-O-bis[(3R)-3-hydroxyacyl]-alpha-D-glucosamine + holo-[ACP] + H(+) [RHEA:53836]
  Evidence for the pathway: by sequence model
